Caption: The proposed model of a multiple salt-signaling network involving eATP, ethylene, H2O2, and [Ca2+]cyt in mediating K+/Na+ homeostasis in Arabidopsis. When sodium ions (Na+) are sensed by Arabidopsis roots, extracellular ATP is produced [,], resulting in ROS [,] and [Ca2+]cyt [,] accumulation. Meanwhile, eATP activates ethylene signaling via upregulation of the expression of AtEIN3, AtEIL1, and AtETR1 (a novel finding in the present study). After that, interactions between ROS and [Ca2+]cyt [,,,,,,], ROS and ethylene [,,], and ethylene and [Ca2+]cyt [,,,] regulate the PM Na+/H+ antiport system, including Na+/H+ antiporter (via SOS pathway) and H+-ATPase (H+ pumps). Furthermore, ethylene directly activates the SOS signaling pathway by increasing the transcription of AtSOS1/2/3 (a novel finding in the present study). Consequently, the PM Na+/H+ antiporter helps to exclude the excess Na+ and H+-ATPase inhibits DA-KORCs/DA-NSCCs to limit cytosolic K+ leakage, namely by maintaining K+/Na+ homeostasis in salinity stress. ET: ethylene; PM: plasma membrane; DA-KORCs: depolarization-activated K+ outward rectifying channels; DA-NSCCs: depolarization-activated non-selective cation channels; ROS: reactive oxygen species.
Paper: A Salt-Signaling Network Involving Ethylene, Extracellular ATP, Hydrogen Peroxide, and Calcium Mediates K+/Na+ Homeostasis in Arabidopsis. Tao Lang, et al. Int J Mol Sci. 2020 Nov;21(22):8683. PMC7698765, F8
Pathway figure: Proposed model of a multiple salt-signaling network involving eATP, ethylene, H2O2, and [Ca2+]cyt in mediating K+/Na+ homeostasis in Arabidopsis
